Oligodendrocyte death and myelin loss in the cuprizone model: an updated overview of the intrinsic and extrinsic causes of cuprizone demyelination
Oligodendrocyte death and myelin loss in the cuprizone model: an updated overview of the intrinsic and extrinsic causes of cuprizone demyelination. Martin Zirngibl, et al. Mol Neurodegener. 2022;17:34. PMC9077942, F3

Cuprizone induced myelin loss could be due to reduced myelin protein production and the subsequent destabilization and vacuolation of the myelin sheath. (1) Cuprizone administration leads to reduced levels of certain amino acids (Glycine, Alanine, and Proline) in the blood plasma. This amino acid starvation could lead directly or indirectly – through the amino acid response pathway – to reduced protein synthesis in the oligodendrocyte. (2) In the cuprizone model several proteins are reduced, that are either part of the myelin sheath or enzymes that produce components of the myelin sheath. For example, MAG and MBP are reduced – both are crucial stabilizers of the myelin sheath. CGT and HMG-CoA reductase are reduced as well. CGT is crucial in producing Galactocerebrosides. HMG-CoA is involved in the cholesterol synthesis pathway. Both Galactocerebrosides and cholesterol are important parts of the myelin sheath membrane. Lack of MAG, MBP, galactocerebrosides, and cholesterol could lead to myelin sheath destabilization, formation of intramyelinic vacuoles, and subsequence myelin and axonal damage degradation
